RHEA:81587: an N-acyl-sphingoid base + ATP = an N-acylsphingoid base 1-phosphate + ADP + H(+)

Left side:
- an N-acyl-sphingoid base [N-acylsphingoid]: CHEBI:83273; formula C4H7NO3R2, charge 0; SMILES [1*][C@@H](O)[C@H](CO)NC([2*])=O
- ATP [ATP(4−)]: CHEBI:30616; formula C10H12N5O13P3, charge -4; SMILES Nc1ncnc2c1ncn2[C@@H]1O[C@H](COP(=O)([O-])OP(=O)([O-])OP(=O)([O-])[O-])[C@@H](O)[C@H]1O
Right side:
- an N-acylsphingoid base 1-phosphate [ceramide 1-phosphate(2−)]: CHEBI:84404; formula C4H6NO6PR2, charge -2; SMILES [1*][C@@H](O)[C@H](COP(=O)([O-])[O-])NC([2*])=O
- ADP [ADP(3−)]: CHEBI:456216; formula C10H12N5O10P2, charge -3; SMILES Nc1ncnc2c1ncn2[C@@H]1O[C@H](COP(=O)([O-])OP(=O)([O-])[O-])[C@@H](O)[C@H]1O
- H(+) [hydron]: CHEBI:15378; formula H, charge 1; SMILES [H+]
Reaction SMILES (left to right): [1*][C@@H](O)[C@H](CO)NC([2*])=O.NC1=NC=NC2=C1N=CN2[C@@H]1O[C@H](COP(=O)([O-])OP(=O)([O-])OP(=O)([O-])[O-])[C@@H](O)[C@H]1O>>[1*][C@@H](O)[C@H](COP(=O)([O-])[O-])NC([2*])=O.NC1=NC=NC2=C1N=CN2[C@@H]1O[C@H](COP(=O)([O-])OP(=O)([O-])[O-])[C@@H](O)[C@H]1O.[H+]
Status: approved, chemically balanced.
Comment: Parent reaction
General form of 3 reaction(s):
- an N-acylsphing-4-enine + ATP = an N-acylsphing-4-enine 1-phosphate + ADP + H(+) (RHEA:17929)
- an N-acyl-15-methylhexadecasphing-4-enine + ATP = an N-acyl-15-methylhexadecasphing-4-enine-1-phosphate + ADP + H(+) (RHEA:34751)
- an N-acyl-(4R)-4-hydroxysphinganine + ATP = N-acyl-4-hydroxysphinganine-1-phosphate + ADP + H(+) (RHEA:81703)
